Pathway figure: Key negative and positive regulators for NLRP3 inflammasome
Paper: NLRP3 Inflammasome Activation in Adipose Tissues and Its Implications on Metabolic Diseases. Kelvin Ka-Lok Wu, et al. Int J Mol Sci. 2020 Jun;21(11):4184. PMC7312293, F2
Candidate Homo sapiens genes, from OCR of the figure and alias matching: FABP4, GPR132, PC, UCP2, NOX4, CPT1A, SPTLC1, NLRP3

Caption: Key negative and positive regulators for NLRP3 inflammasome. Under nutrient overload, SFAs [such as palmitic acid (PA)] and choline are extensively incorporated into phosphatidylcholine (PC), which activates inositol-requiring enzyme 1α (IRE1α), whose endonuclease activity promotes NLPR3 inflammasome activation via an undefined mechanism. Furthermore, PC synthesis through the choline pathway reciprocally regulates the AMP-activated protein kinase (AMPK)–autophagy–ROS signaling axis by maintaining mitochondrial membrane integrity. On the other hand, monounsaturated fatty acids (MUFA) and adiponectin were identified as initiators of AMPK-dependent autophagy, that attenuate ROS production and K+ efflux, thereby suppressing NLRP3 activation. FABP4, lyso-PC, leptin and serine palmitoyltransferase long chain base subunit 1 (SPTLC-1), a key enzyme involved in de novo ceramide synthesis, all partake in NLRP3 inflammasome activation via increasing ROS production. NADPH oxidase 4 (NOX4) enhances the protein expression of carnitine palmitoyl-transferase 1A (CPT1A), a rate-limiting fatty acid oxidation-related enzyme, which is responsible for heightening NLRP3 inflammasome response through a largely unknown pathway. β-hydroxybutyrate (BHB) was unveiled as a potent NLRP3 inflammasome inhibitor, targeting both K+ efflux and ASC oligomerization.
